Regulation of retina development in camera-type eye enabled by sf3b4 Drer
GO-CAM causal activity model. Organism: Danio rerio.

Activities:
1. activity of sf3b4 [PMID 37263342]
   is causally upstream of or within regulation of retina development in camera-type eye [PMID 37263342]
2. activity of sf3b4 [PMID 37263342]
   is causally upstream of or within visual behavior [PMID 37263342]

Gene products: sf3b4